Organism: Mus musculus
Assembly: Heterodimer

Components:
1. magnesium(2+) (CHEBI:18420), 2 copies
2. Eme1 (Structure-specific endonuclease subunit EME1, UniProt Q8BJW7), 1 copy
3. Mus81 (Structure-specific endonuclease subunit MUS81, UniProt Q91ZJ0), 1 copy

EC: 3.1.22
Evidence: biological system reconstruction evidence based on orthology evidence used in manual assertion (ECO:0005544)

Complex: MUS81-EME1 structure-specific endonuclease complex
Complex Portal accession: CPX-585
Also called: MUS81-MMS4 complex; MUS81-MMS4 endonuclease complex; MUS81 complex; Deoxyribonuclease complex MUS81-EME1

Structure-specific endonuclease that plays an important role in rescuing stalled replication forks and resolving the mitotic recombination intermediates. The complex recognizes the branched DNA intermediates and typically cleaves 3-6 base pairs of the 5-prime regions of the junction crossover point. Preferentially cleaves four-way DNA junctions, such as nicked Holliday Junctions (nHJs), D-loops, 3-prime flap DNA substrates that contain an exposed 5-prime DNA strand end at or close to the junction crossover point and replication forks, via the “nick and counternick” mechanism. DNA binding induces conformational changes in the linkers connecting the nuclease and HhH2 domains of Mus81 and Eme1, which transforms the complex from a compact to an open state. These changes unmask the hydrophobic wedge that separates pre‐ and post‐nick duplex and create the 5-prime end binding pocket facilitating the DNA substrate bending by the complex, ultimately placing the incision strand at the active site of Mus81.

Properties: The two subunits form a clamp around the minor and major grooves of the DNA at the nicked-site: the linker region of Eme1 and the 5-prime end binding pocket and the wedge of Mus81 play crucial roles in substrate recognition and nuclease activity.

Gene Ontology: endodeoxyribonuclease complex (GO:1905347); endodeoxyribonuclease activity (GO:0004520); 3'-flap-structured DNA binding (GO:0070337); double-strand break repair (GO:0006302); replication fork processing (GO:0031297); nuclear replication fork (GO:0043596)